Curated chemical-gene interactions, Comparative Toxicogenomics Database
Organism: Opsanus tau

Effects on cell and tissue processes:
- the compound inhibits the reaction [[Calcimycin co-treated with Tetradecanoylphorbol Acetate] results in increased reactive oxygen species biosynthetic process], in Macrophages (PMID 1723051)
- the compound inhibits the reaction [Calcimycin results in increased reactive oxygen species biosynthetic process], in Macrophages (PMID 1723051)
- the compound inhibits the reaction [tributyltin results in increased reactive oxygen species biosynthetic process], in Macrophages (PMID 1723051)

Compound: Verapamil (MeSH D014700)
